Reaction: ATP + Arg-Pro-Arg-Val-Ser-Ser-Phe <-> ADP + Arg-Pro-Arg-Val-Ser-Ser-phosphate-Phe (SABIO-RK)

Homo sapiens: non-specific serine/threonine protein kinase (EC 2.7.11.1), AKT1 (P31749). Source: Molecular basis for the substrate specificity of protein kinase B; comparison with MAPKAP kinase-1 and p70 S6 kinase (PMID 8985174).
  - Arg-Pro-Arg-Val-Ser-Ser-Phe + ATP => Arg-Pro-Arg-Val-Ser-Ser-phosphate-Phe + ADP; rate law Michaelis-Menten; recombinant; pH 7.5, 30 °C; concentration(unknown compound) 3.333e-09 M s^-1, concentration(Arg-Pro-Arg-Val-Ser-Ser-Phe) 0 to 3e-05 M, Km(Arg-Pro-Arg-Val-Ser-Ser-Phe) 2.5e-05 M, Vmax 4.55e-06 mol s^-1 g^-1, concentration(ATP) 0.0001 M